Organism: Homo sapiens
Source: Ramilowski location, location

Members (12):
- ARCN1, COPA, COPB1, COPB2, COPE, COPG1, COPG2, COPZ1, COPZ2, TMED2, TMED3, TMED7

Category: copi-coated vesicle membrane